P2Y purinoceptor 6
KEGG ortholog K04272
Symbol: P2RY6

Pathways:
Neuroactive ligand-receptor interaction (map04080)
Neuroactive ligand signaling (map04082)
Efferocytosis (map04148)

Functional classification:
KEGG Orthology (KO) > Brite Hierarchies > Protein families: signaling and cellular processes > G protein-coupled receptors
G protein-coupled receptors > Rhodopsin family > Base and nucleoside > Purine / pyrimidine

Genes in model organisms:
Homo sapiens (human): P2RY6
Mus musculus (house mouse): P2ry6
Rattus norvegicus (rat): P2ry6
Danio rerio (zebrafish): p2ry6

Cross-references:
GO: 0045028

References:
Communi D et al. Cloning, functional expression and tissue distribution of the human P2Y6 receptor. Biochem Biophys Res Commun 222:303-8 (1996) PMID:8670200
